Organism: Bacillus cereus (strain AH820)

Member: Acyl carrier protein, gene acpP (BCAH820_3864), UniProt B7JJT7
  Location: Cytoplasm
  Function: Carrier of the growing fatty acid chain in fatty acid biosynthesis.
  Evidence for the pathway: by sequence model

Pathway: fatty acid biosynthesis (lipid metabolism) in Bacillus cereus (strain AH820).
